MNXR155156: Transport of 6-Trans-Leukotriene B4, Active Transport

Reaction: 6-trans-leukotriene B4 [side 1] + H(+) [side 2] + ADP [side 2] + phosphate [side 2] = 6-trans-leukotriene B4 [side 2] + ATP [side 2] + H2O [side 2]
Mass and charge balanced. Transport between compartments.
Compounds:
- 6-trans-leukotriene B4 (MNXM1368517; chebi:90723), C20H31O4, charge -1, SMILES CCCCC/C=C\C[C@@H](O)/C=C/C=C/C=C/[C@@H](O)CCCC(=O)[O-]
- H(+) (MNXM1; mnx:PROTON), H, charge 1, SMILES [H+]
- ADP (MNXM40333; chebi:456216), C10H12N5O10P2, charge -3, SMILES NC1=NC=NC2=C1N=CN2[C@@H]1O[C@H](COP(=O)([O-])OP(=O)([O-])[O-])[C@@H](O)[C@H]1O
- phosphate (MNXM9; chebi:43474), HO4P, charge -2, SMILES [H]OP(=O)([O-])[O-]
- ATP (MNXM3; chebi:30616), C10H12N5O13P3, charge -4, SMILES NC1=NC=NC2=C1N=CN2[C@@H]1O[C@H](COP(=O)([O-])OP(=O)([O-])OP(=O)([O-])[O-])[C@@H](O)[C@H]1O
- H2O (WATER; mnx:WATER), H2O, charge 0, SMILES [H]O[H]

The same reaction in each source database:
- BiGG CE2445t (Transport of 6-Trans-Leukotriene B4, Active Transport): ADP C10H12N5O10P2 [cytosol] + H+ [cytosol] + Phosphate [cytosol] + 6-trans-leukotriene B4 [extracellular] = ATP C10H12N5O13P3 [cytosol] + H2O H2O [cytosol] + 6-trans-leukotriene B4 [cytosol]
- VMH CE2445t: Water [cytosol] + ATP [cytosol] + 6-trans-Leukotriene B4 [cytosol] => h [cytosol] + ADP [cytosol] + hydrogenphosphate [cytosol] + 6-trans-Leukotriene B4 [extracellular]
